SRSF protein kinase family
Organism: Homo sapiens
Source: HGNC, mainclass

Members (3):
- SRPK1, SRPK2, SRPK3